ADP-L-glycero-beta-D-manno-heptose biosynthesis in Haemophilus ducreyi (strain 35000HP / ATCC 700724)

Class: Nucleotide-sugar biosynthesis

Sub-pathway: ADP-L-glycero-beta-D-manno-heptose from D-glycero-beta-D-manno-heptose 7-phosphate
Step 1 of 4: Bifunctional protein HldE, gene hldE (HD_1182), UniProt Q7VM30, EC 2.7.1.167, 2.7.7.70
  D-glycero-beta-D-manno-heptose 7-phosphate + ATP = D-glycero-beta-D-manno-heptose 1,7-bisphosphate + ADP + H(+) [RHEA:27473]
  D-glycero-beta-D-manno-heptose 1-phosphate + ATP + H(+) = ADP-D-glycero-beta-D-manno-heptose + diphosphate [RHEA:27465]
  Evidence for the pathway: by sequence model
Step 2 of 4: D-glycero-beta-D-manno-heptose-1,7-bisphosphate 7-phosphatase, gene gmhB (HD_1666), UniProt Q7VL21, EC 3.1.3.82
  D-glycero-beta-D-manno-heptose 1,7-bisphosphate + H2O = D-glycero-beta-D-manno-heptose 1-phosphate + phosphate [RHEA:28518]
  Cofactors: Mg(2+), Zn(2+)
  Location: Cytoplasm
  Function: Converts the D-glycero-beta-D-manno-heptose 1,7-bisphosphate intermediate into D-glycero-beta-D-manno-heptose 1-phosphate by removing the phosphate group at the C-7 position.
Step 3 of 4: Bifunctional protein HldE, gene hldE (HD_1182), UniProt Q7VM30, EC 2.7.1.167, 2.7.7.70
  D-glycero-beta-D-manno-heptose 7-phosphate + ATP = D-glycero-beta-D-manno-heptose 1,7-bisphosphate + ADP + H(+) [RHEA:27473]
  D-glycero-beta-D-manno-heptose 1-phosphate + ATP + H(+) = ADP-D-glycero-beta-D-manno-heptose + diphosphate [RHEA:27465]
  Function: Catalyzes the phosphorylation of D-glycero-D-manno-heptose 7-phosphate at the C-1 position to selectively form D-glycero-beta-D-manno-heptose-1,7-bisphosphate.
  Function: Catalyzes the ADP transfer from ATP to D-glycero-beta-D-manno-heptose 1-phosphate, yielding ADP-D-glycero-beta-D-manno-heptose.
  Evidence for the pathway: by sequence model
Step 4 of 4: ADP-L-glycero-D-manno-heptose-6-epimerase, gene hldD (HD_1890), UniProt Q7VKK8, EC 5.1.3.20
  ADP-D-glycero-beta-D-manno-heptose = ADP-L-glycero-beta-D-manno-heptose [RHEA:17577]
  Cofactors: NADP(+)
  Evidence for the pathway: by sequence model
